8beta-hydroxy germacrene A acid (cpd31908) in ModelSEED biochemistry

formula C15H21O3, charge -1, mass 249.329; SMILES C=C(C(=O)[O-])[C@H]1C/C=C(\C)CC/C=C(\C)C[C@H]1O; InChIKey RSVUVHWOGWOXAY-BQULMBIYSA-M

Synonyms: 8beta-hydroxy-germacra-1(10),4,11(13)-trien-12-oate; 8beta-hydroxygermacra-1(10),4,11(13)-trien-12-oate

MetaCyc CPD-16701; ChEBI 142464

Formed in:
- O2 + Germacrene A acid + Reduced flavin <=> H2O + H+ + Flavin + 8beta-hydroxy germacrene A acid (rxn44568)
- O2 + Germacrene A acid + reduced [NADPH--hemoprotein reductase] <=> H2O + H+ + 8beta-hydroxy germacrene A acid + oxidized [NADPH--hemoprotein reductase] (rxn54380)
Consumed in:
- O2 + 8beta-hydroxy germacrene A acid + reduced [NADPH--hemoprotein reductase] <=> 2 H2O + Eupatolide + oxidized [NADPH--hemoprotein reductase] (rxn54382)
- O2 + 8beta-hydroxy germacrene A acid + reduced [NADPH--hemoprotein reductase] <=> H2O + H+ + 6alpha,8beta-hydroxygermacra-1(10),4,11(13)-trien-12-oate + oxidized [NADPH--hemoprotein reductase] (rxn54392)
- H+ + 8beta-hydroxy germacrene A acid => H2O + inunolide (rxn57369)
- O2 + Reduced flavin + 8beta-hydroxy germacrene A acid <=> H2O + H+ + Flavin + 6alpha,8beta-hydroxygermacra-1(10),4,11(13)-trien-12-oate (rxn57830)
- O2 + Reduced flavin + 8beta-hydroxy germacrene A acid <=> 2 H2O + Eupatolide + Flavin (rxn58323)